# COL17A1
Organism: Homo sapiens
Protein name: Collagen alpha-1(XVII) chain

Receptors in cell-cell communication lists:
- ITGA1+ITGB1: listed by CellPhoneDB (via LIANA), ICELLNET (via LIANA), LIANA consensus
- ITGA10+ITGB1: listed by CellPhoneDB (via LIANA), ICELLNET (via LIANA), LIANA consensus
- ITGA11+ITGB1: listed by CellPhoneDB (via LIANA), ICELLNET (via LIANA), LIANA consensus
- ITGA2+ITGB1: listed by CellPhoneDB (via LIANA), ICELLNET (via LIANA), LIANA consensus
- ITGB1+ITGA1: listed by CellPhoneDB v5, ICELLNET v2; Adhesion by Collagen/Integrin; adhesion-adhesion; ECM interaction: COL; PMID 15147720, 26857815, 16988024, 21421911
- ITGB1+ITGA10: listed by CellPhoneDB v5, ICELLNET v2; Adhesion by Collagen/Integrin; adhesion-adhesion; ECM interaction: COL; PMID 15147720, 26857815, 16988024, 21421911
- ITGB1+ITGA11: listed by CellPhoneDB v5, ICELLNET v2; Adhesion by Collagen/Integrin; adhesion-adhesion; ECM interaction: COL; PMID 15147720, 26857815, 16988024, 21421911
- ITGB1+ITGA2: listed by CellPhoneDB v5, ICELLNET v2; Adhesion by Collagen/Integrin; adhesion-adhesion; ECM interaction: COL; PMID 15147720, 26857815, 16988024, 21421911
- ITGA1 (Integrin alpha-1): listed by NicheNet v2
- ITGA10 (Integrin alpha-10): listed by NicheNet v2
- ITGA11 (Integrin alpha-11): listed by NicheNet v2
- ITGA2 (Integrin alpha-2): listed by NicheNet v2
- ITGB1 (Integrin beta-1): listed by NicheNet v2
- LAIR1 (Leukocyte-associated immunoglobulin-like receptor 1): listed by ConnectomeDB2025; PMID 16754721